Curated chemical-gene interactions, Comparative Toxicogenomics Database
Organism: Homo sapiens

The compound results in decreased expression of mRNA:
- DHFR, EML4, LITAF, PTPRA, UBE3A, ZFR (PMID 12588870)
- STIP1 (PMID 16949557)

The compound results in increased expression of mRNA:
- CNTN1 (PMID 12588870)
- GOLGA4 (PMID 16949557)

The compound results in decreased expression of mRNA alternative form:
- FEZ1 (PMID 12588870)

Interactions in context:
- the compound inhibits the reaction [4-(N-methyl-N-nitrosamino)-1-(3-pyridyl)-1-butanone results in increased phosphorylation of and results in increased activity of AKT1 protein] (PMID 12511591)
- the compound inhibits the reaction [Nicotine inhibits the reaction [Copper results in increased expression of APP protein]] (PMID 16627626)
- the compound inhibits the reaction [N'-nitrosonornicotine results in increased expression of BCL2 mRNA] (PMID 16835749)
- the compound inhibits the reaction [Nicotine results in increased expression of C7 mRNA] (PMID 16949557)
- the compound binds to and results in decreased activity of [CHRNA4 protein binds to CHRNB2 protein] (PMID 14645658)
- the compound inhibits the reaction [1-Butanol binds to and results in increased activity of [CHRNA4 protein binds to CHRNB2 protein]] (PMID 12604691)
- the compound inhibits the reaction [desnitroimidacloprid results in increased activity of [CHRNA4 protein binds to CHRNB2 protein]] (PMID 34628512)
- the compound results in decreased activity of [CHRNA4 protein binds to CHRNB2 protein] (PMID 14645658)
- the compound inhibits the reaction [Nicotine results in increased expression of CHRNA5 protein] (PMID 18450646)
- the compound inhibits the reaction [Tobacco Smoke Pollution results in increased expression of CHRNA5 protein] (PMID 18450646)
- the compound binds to and results in decreased activity of CHRNA7 protein (PMID 10082212)
- the compound inhibits the reaction [[[1-(5-chloro-2,4-dimethoxyphenyl)-3-(5-methylisoxazol-3-yl)urea affects the activity of CHRNA7 protein] co-treated with [PNU-282987 binds to and results in increased activity of CHRNA7 protein]] results in increased uptake of Calcium] (PMID 21715663)
- the compound inhibits the reaction [[5-iodo-3-(2-azetidinylmethoxy)pyridine binds to and results in increased activity of CHRNB2 protein] which results in decreased uptake of Calcium] (PMID 21715663)
- the compound inhibits the reaction [Nicotine results in decreased expression of CNTN1 mRNA] (PMID 12588870)
- the compound inhibits the reaction [Nicotine results in increased expression of CNTN1 mRNA] (PMID 16949557)
- [the compound co-treated with Dihydro-beta-Erythroidine co-treated with Bungarotoxins] inhibits the reaction [Nicotine results in increased expression of CXCR4 protein] (PMID 20457658)
- the compound inhibits the reaction [Nicotine results in decreased expression of DHFR mRNA] (PMID 12588870)
- the compound promotes the reaction [Nicotine results in decreased expression of EML4 mRNA] (PMID 12588870)
- the compound inhibits the reaction [4-(N-methyl-N-nitrosamino)-1-(3-pyridyl)-1-butanone results in increased activity of GATA3 protein] (PMID 16835749)
- the compound inhibits the reaction [N'-nitrosonornicotine results in increased activity of GATA3 protein] (PMID 16835749)
- the compound inhibits the reaction [N'-nitrosonornicotine results in increased expression of GATA3 mRNA] (PMID 16835749)
- the compound inhibits the reaction [NAD inhibits the reaction [3'-O-(4-benzoyl)benzoyladenosine 5'-triphosphate results in increased secretion of IL1B protein]] (PMID 29642561)
- the compound inhibits the reaction [Nicotine results in decreased expression of KMT2C mRNA] (PMID 12588870)
- the compound promotes the reaction [Nicotine results in decreased expression of LITAF mRNA] (PMID 12588870)
- the compound inhibits the reaction [4-(N-methyl-N-nitrosamino)-1-(3-pyridyl)-1-butanone results in increased expression of NFKB1 mRNA] (PMID 16835749)
- the compound inhibits the reaction [N'-nitrosonornicotine results in increased expression of NFKB1 mRNA] (PMID 16835749)
- the compound inhibits the reaction [N'-nitrosonornicotine results in increased expression of PCNA mRNA] (PMID 16835749)
- the compound inhibits the reaction [Nicotine results in decreased expression of PTPRA mRNA] (PMID 12588870)
- the compound inhibits the reaction [Nicotine results in decreased expression of RBBP6 mRNA] (PMID 12588870)
- the compound inhibits the reaction [Nicotine results in increased expression of SOS1 mRNA] (PMID 16949557)
- the compound inhibits the reaction [4-(N-methyl-N-nitrosamino)-1-(3-pyridyl)-1-butanone results in increased activity of STAT1 protein] (PMID 16582591)
- the compound inhibits the reaction [N'-nitrosonornicotine results in increased activity of STAT1 protein] (PMID 16582591)
- the compound inhibits the reaction [N'-nitrosonornicotine results in increased expression of STAT1 mRNA] (PMID 16835749)
- the compound inhibits the reaction [Nicotine results in decreased expression of TFPI2 mRNA] (PMID 12588870)
- the compound inhibits the reaction [Nicotine results in decreased expression of UBE3A mRNA] (PMID 12588870)
- the compound inhibits the reaction [Nicotine results in decreased expression of ZFR mRNA] (PMID 12588870)

Effects on cell and tissue processes:
- the compound inhibits the reaction [AR-R 17779 results in increased cell population proliferation], in Cell Line, Tumor (PMID 16790237)
- the compound inhibits the reaction [clothianidin results in increased cell population proliferation], in Neurons, Cell Line, Tumor (PMID 31626844)
- the compound inhibits the reaction [Nicotine results in increased cell population proliferation], in Lung, Cell Line, Tumor (PMID 8221698)
- the compound inhibits the reaction [Nicotine results in increased cell population proliferation], in Cell Line, Tumor (PMID 16790237)
- the compound inhibits the reaction [5-(2-azetidinylmethoxy)-2-chloropyridine affects cellular calcium ion homeostasis], in Mesencephalon, Cell Line (PMID 33778899)
- the compound inhibits the reaction [acetamiprid affects cellular calcium ion homeostasis], in Neurons, Cell Line, Tumor (PMID 33778899)
- the compound inhibits the reaction [clothianidin affects cellular calcium ion homeostasis], in Neurons, Cell Line, Tumor (PMID 33778899)
- the compound inhibits the reaction [imidacloprid affects cellular calcium ion homeostasis], in Neurons, Cell Line, Tumor (PMID 33778899)
- the compound inhibits the reaction [Nicotine affects cellular calcium ion homeostasis], in Mesencephalon, Cell Line (PMID 33778899)
- the compound inhibits the reaction [Nicotine affects cellular calcium ion homeostasis], in Neurons, Cell Line, Tumor (PMID 33778899)
- the compound inhibits the reaction [thiacloprid affects cellular calcium ion homeostasis], in Neurons, Cell Line, Tumor (PMID 33778899)
- the compound inhibits the reaction [Nicotine results in increased lipid catabolic process], in Adipose Tissue (PMID 11477508)
- the compound inhibits the reaction [Nicotine results in increased MAPK cascade], in Lung, Cell Line, Tumor (PMID 9371707)
- the compound inhibits the reaction [Nicotine results in increased neuronal signal transduction], in Neurons, Cell Line, Tumor (PMID 33778899)
- the compound inhibits the reaction [[desnitroimidacloprid co-treated with 1-(5-chloro-2,4-dimethoxyphenyl)-3-(5-methylisoxazol-3-yl)urea] results in increased positive regulation of cytosolic calcium ion concentration], in Neural Stem Cells, Cell Line, Tumor (PMID 34628512)
- the compound inhibits the reaction [desnitroimidacloprid results in increased positive regulation of cytosolic calcium ion concentration], in Embryo, Mammalian, Neural Stem Cells, Cell Line (PMID 34628512)

Compound: Mecamylamine (MeSH D008464)
